Histone poly-ADP-ribosylation of histone H2B at Glu-35 by PARP1 that prevents phosphorylation at of histone H2B at Ser-36 by PRKAA1 (Human)
GO-CAM causal activity model. Organism: Homo sapiens.

Steps, upstream to downstream:
1. protein ADP-ribosyltransferase-substrate adaptor activity, enabled by NMNAT1 [sequence similarity: GO_REF:0000024]
   input: PARP1 [GO_REF:0000024]
   part of: negative regulation of DNA-templated transcription [GO_REF:0000024]
   directly positively regulates (+) step 2 (PARP1 NAD+-histone H2BE35 glutamate ADP-ribosyltransferase activity) [sequence similarity: GO_REF:0000024]

2. NAD+-histone H2BE35 glutamate ADP-ribosyltransferase activity, enabled by PARP1 [sequence similarity: GO_REF:0000024]
   part of: negative regulation of DNA-templated transcription (part of negative regulation of adipose tissue development) [GO_REF:0000024]
   directly negatively regulates (-) step 3 (PRKAA1 histone H2BS36 kinase activity) [sequence similarity: GO_REF:0000024]

3. histone H2BS36 kinase activity, enabled by PRKAA1 [sequence similarity: GO_REF:0000024]
   part of: positive regulation of DNA-templated transcription (part of positive regulation of adipose tissue development) [GO_REF:0000024]

Gene products: NMNAT1, PARP1, PRKAA1